Organism: Pseudomonas aeruginosa PAO1
Location: Unknown
Specific function: hydrolase activity

Protein: hypothetical protein (PA3470)